Reaction: RNA (poly(A)) (CHEBI:8756) + water (CHEBI:15377) => RNA (poly(A)) (CHEBI:8756) + RNA (poly(A)) (CHEBI:8756)

Catalytic residues:
- Asp510 (Asp510 in PDB 1jch chain A, CATH 3.10.380.10): electrostatic stabiliser, increase acidity
- His513 (His513 in PDB 1jch chain A, CATH 3.10.380.10): promote heterolysis, proton acceptor, proton donor
- Glu517 (Glu517 in PDB 1jch chain A, CATH 3.10.380.10): increase nucleophilicity, promote heterolysis, proton acceptor, proton donor
- Arg545 (Arg545 in PDB 1jch chain A, CATH 3.10.380.10): electrostatic stabiliser

Mechanism proposal 1 (rating 3 of 3): The mechanism of colicin E3 involves a Glu-His-Asp catalytic triad. The carboxylate of Glu 517 acts as a general base catalyst to abstract a proton from the ribose O2'-hydroxyl of adenine 1493 of the ribosomal subunit. This increases the nucleophilicity of the oxygen atom so that it makes a nucleophilic attack on the phosphate to form a cyclic 2'-3' phosphate with a negative charge. The pentacoordinate cyclic phosphate intermediate is stabilised by Arg 545. Asp 510 activates His 513 to enable it to act as a general acid catalyst to facilitate loss of the leaving group by donation of a proton to the leaving 5'-OH RNA fragment upon cleavage. His 513 then acts as a general base catalyst to activate a water molecule for nucleophilic attack on the phosphorous atom of the 2'-3' cyclic phosphate. Glu 517 acts as a general acid catalyst to donate its proton to the O2' atom.
Step 1. Glu517 acts as a base abstracting a proton from the 2' hydroxyl group of the A1493 sub-unit. This increases the nucleophilicity of the group allowing it to attack the phosphate group and form a penta-covalent intermediate which is stabilized by Arg545.
Step 2. Asp510 activates His513 enabling His513 to act as an acid donating a proton to the 5' hydroxyl. The penta-covalent intermediate collapses and the bond between the phosphate and the 5' hydroxyl is cleaved.
Step 3. His513 now acts as a base activating a water molecule for nucleophillic attack on the phosphate.
Step 4. The penta-covalent intermediate collapses breaking the bond between the 2' hydroxyl and the phosphate with Glu517 acting as an acid.
Chemical components: cyclisation, intramolecular nucleophilic addition, bimolecular nucleophilic addition, overall product formed, native state of enzyme regenerated, decyclisation, heterolysis, overall reactant used, proton transfer
References: (PMID:12423788); (PMID:11741540); (PMID:20852642)

The enzyme is colicin-E3 (EC 3.1.-.-), M-CSA entry 530. Reference protein: ceaC (P00646) of Escherichia coli; imm (P02984) of Escherichia coli.
Colicin E3 kills Escherichia coli cells by binding to a surface receptor, entering the cell and inactivating protein biosynthetic machinery by ribonucleolytic cleavage of the ribosomal subunit 16S rRNA. The mechanism shows homology to ribonuclease T1.
